A mathematical model


Rules and equations
- d(C1)/dt = PS / V1 * (C2 - C1) * 0.0166667
- d(C2)/dt = PS / V2 * (C2 - C1) * (-0.0166667)
- analyticC1 = 1 / (V1 + V2) * (C20 * V2 + C10 * V1 + V2 * (C10 - C20) * Exponential)
- analyticC2 = 1 / (V1 + V2) * (C20 * V2 + C10 * V1 - V1 * (C10 - C20) * Exponential)
- Exponential = exp(PS * (V1 + V2) * time / (V1 * V2) * (-0.0166667))

Parameters
C20 = 0 mM; C10 = 1 mM; C2 mM; C1 mM; PS = 5 ml/(g*min); V2 = 0.15 ml/g; V1 = 0.05 ml/g

Initial assignments
- C1 = C10
- C2 = C20

This is CompExchangeTutorial_0 (Physiome JSim model).



MODEL NUMBER: 0233 MODEL NAME: CompExchangeTutorial SHORT DESCRIPTION: Models two compartments with substance in one compartment passively fluxing into and out of another compartment. END OF MODEL FIGURE:
+----------+ +----------+ | C1 | PS | C2 | | |<-------->| | | V1 | | V2 | +----------+ +----------+
DETAILED DESCRIPTION:
This is a tutorial model for passive exchange of a substance between two compartments.
KEY WORDS: Course, compartment, compartmental, tutorial, exchange, multiple compartments, flux
REFERENCES: None.
REVISION HISTORY:
JSim SOFTWARE COPYRIGHT AND REQUEST FOR ACKNOWLEDGMENT OF USE:
JSim software was developed with support from NIH grants HL088516, and HL073598. Please cite these grants in any publication for which this software is used and send one reprint of published abstracts or articles to the address given below. Academic use is unrestricted. Software may be copied so long as this copyright notice is included.
Contact Information:
The National Simulation Resource, Director J. B. Bassingthwaighte, Department of Bioengineering, University of Washington, Seattle, WA 98195-5061